Organism: Pseudomonas aeruginosa (strain LESB58)

Sub-pathway: L-isoleucine from 2-oxobutanoate
Step 2 of 4: Ketol-acid reductoisomerase (NADP(+)), gene ilvC (PLES_50791), UniProt B7V1A6, EC 1.1.1.86
  (2R)-2,3-dihydroxy-3-methylbutanoate + NADP(+) = (2S)-2-acetolactate + NADPH + H(+) [RHEA:22068]
  (2R,3R)-2,3-dihydroxy-3-methylpentanoate + NADP(+) = (S)-2-ethyl-2-hydroxy-3-oxobutanoate + NADPH + H(+) [RHEA:13493]
  Cofactors: Mg(2+)
  Function: Involved in the biosynthesis of branched-chain amino acids (BCAA). Catalyzes an alkyl-migration followed by a ketol-acid reduction of (S)-2-acetolactate (S2AL) to yield (R)-2,3-dihydroxy-isovalerate. In the isomerase reaction, S2AL is rearranged via a Mg-dependent methyl migration to produce 3-hydroxy-3-methyl-2-ketobutyrate (HMKB). In the reductase reaction, this 2-ketoacid undergoes a metal-dependent reduction by NADPH to yield (R)-2,3-dihydroxy-isovalerate.
  Evidence for the pathway: by sequence model
Step 3 of 4: Dihydroxy-acid dehydratase, gene ilvD (PLES_03501), UniProt B7V2R6, EC 4.2.1.9
  (2R)-2,3-dihydroxy-3-methylbutanoate => 3-methyl-2-oxobutanoate + H2O [RHEA:24809]
  (2R,3R)-2,3-dihydroxy-3-methylpentanoate => (S)-3-methyl-2-oxopentanoate + H2O [RHEA:27694]
  Cofactors: [2Fe-2S] cluster, Mg(2+)
  Evidence for the pathway: by sequence model

Pathway: L-isoleucine biosynthesis (amino-acid biosynthesis) in Pseudomonas aeruginosa (strain LESB58).
